Gene Expression Profiling of Preovulatory Follicle in the Buffalo Cow: Effects of Increased IGF-I Concentration on Periovulatory Events
Gene Expression Profiling of Preovulatory Follicle in the Buffalo Cow: Effects of Increased IGF-I Concentration on Periovulatory Events. Jyotsna U. Rao, et al. PLoS One. 2011;6(6):e20754. PMC3119055, Figure 5

The network is displayed graphically as nodes (genes/gene products) and edges (biological relationship between nodes). The node color intensity indicates the fold change expression of genes; with red representing up-regulation, and green down-regulation of genes between −2 vs. 22 h post peak LH surge in granulosa cells. The fold value for individual gene is indicated under each node. The shapes of nodes indicate the functional class of the gene product and the lines indicate the type of interaction.

Candidate Homo sapiens genes, from OCR of the figure and alias matching: PAPPA, CYP19A1, PLG, LTF, PLAT, DPP4, DBI, IGF2R, PLAU, DCN, FOXO1, MTOR
